Reaction: S-Adenosyl-L-methionine + Precorrin 4 <-> S-Adenosyl-L-homocysteine + Precorrin 5 (SABIO-RK)